Organism: Apiospora sacchari (Arthrinium sacchari)

Member: Non-reducing polyketide synthase dpasA, gene dpasA, UniProt P9WEX0, EC 2.3.1.-
  Function: Non-reducing polyketide synthase; part of the gene cluster that mediates the biosynthesis of the diterpenoid pyrones subglutinols A and B (PubMed:32286350). The first step of the pathway is the synthesis of the alpha-pyrone moiety by the polyketide synthase dpasA via condensation of one acetyl-CoA starter unit with 3 malonyl-CoA units and 2 methylations (PubMed:32286350). The alpha-pyrone is then combined with geranylgeranyl pyrophosphate (GGPP) formed by the GGPP synthase dpasD through the action of the prenyltransferase dpasC to yield a linear alpha-pyrone diterpenoid (PubMed:32286350). Subsequent steps in the diterpenoid pyrone biosynthetic pathway involve the decalin core formation, which is initiated by the epoxidation of the C10-C11 olefin by the FAD-dependent oxidoreductase dpasE, and is followed by a cyclization cascade catalyzed by the terpene cyclase dpasB (PubMed:32286350). The FAD-linked oxidoreductase dpasF is then involved in tetrahydrofuran (THF) ring formation at the C5 unit to complete the formation of subglutinols A and B (PubMed:32286350). DpasF also possesses an additional catalytic ability of multi-step oxidations to generate a new DDP analog with an enone system at the C5 named FDDP A (PubMed:32286350).
  Evidence for the pathway: experimental (PMID:32286350)
Member: Terpene cyclase dpasB, gene dpasB, UniProt P9WEX1, EC 4.2.3.-
  Location: Membrane; Multi-pass membrane protein
  Function: Terpene cyclase; part of the gene cluster that mediates the biosynthesis of the diterpenoid pyrones subglutinols A and B (PubMed:32286350). The first step of the pathway is the synthesis of the alpha-pyrone moiety by the polyketide synthase dpasA via condensation of one acetyl-CoA starter unit with 3 malonyl-CoA units and 2 methylations (PubMed:32286350). The alpha-pyrone is then combined with geranylgeranyl pyrophosphate (GGPP) formed by the GGPP synthase dpasD through the action of the prenyltransferase dpasC to yield a linear alpha-pyrone diterpenoid (PubMed:32286350). Subsequent steps in the diterpenoid pyrone biosynthetic pathway involve the decalin core formation, which is initiated by the epoxidation of the C10-C11 olefin by the FAD-dependent oxidoreductase dpasE, and is followed by a cyclization cascade catalyzed by the terpene cyclase dpasB (PubMed:32286350). The FAD-linked oxidoreductase dpasF is then involved in tetrahydrofuran (THF) ring formation at the C5 unit to complete the formation of subglutinols A and B (PubMed:32286350). DpasF possesses also an additional catalytic ability of multi-step oxidations to generate a new DDP analog with an enone system at the C5 named FDDP A (PubMed:32286350).
  Evidence for the pathway: experimental (PMID:32286350)
Member: Polyprenyl transferase dpasC, gene dpasC, UniProt P9WEX2, EC 2.5.1.-
  Cofactors: Mg(2+)
  Location: Membrane; Multi-pass membrane protein
  Function: Polyprenyl transferase; part of the gene cluster that mediates the biosynthesis of the diterpenoid pyrones subglutinols A and B (PubMed:32286350). The first step of the pathway is the synthesis of the alpha-pyrone moiety by the polyketide synthase dpasA via condensation of one acetyl-CoA starter unit with 3 malonyl-CoA units and 2 methylations (PubMed:32286350). The alpha-pyrone is then combined with geranylgeranyl pyrophosphate (GGPP) formed by the GGPP synthase dpasD through the action of the prenyltransferase dpasC to yield a linear alpha-pyrone diterpenoid (PubMed:32286350). Subsequent steps in the diterpenoid pyrone biosynthetic pathway involve the decalin core formation, which is initiated by the epoxidation of the C10-C11 olefin by the FAD-dependent oxidoreductase dpasE, and is followed by a cyclization cascade catalyzed by the terpene cyclase dpasB (PubMed:32286350). The FAD-linked oxidoreductase dpasF is then involved in tetrahydrofuran (THF) ring formation at the C5 unit to complete the formation of subglutinols A and B (PubMed:32286350). DpasF possesses also an additional catalytic ability of multi-step oxidations to generate a new DDP analog with an enone system at the C5 named FDDP A (PubMed:32286350).
  Evidence for the pathway: experimental (PMID:32286350)
Member: Geranylgeranyl pyrophosphate synthase dpasD, gene dpasD, UniProt P9WEX3, EC 2.5.1.-, 2.5.1.1, 2.5.1.29, 2.5.1.10
  isopentenyl diphosphate + dimethylallyl diphosphate = (2E)-geranyl diphosphate + diphosphate [RHEA:22408]
  isopentenyl diphosphate + (2E)-geranyl diphosphate = (2E,6E)-farnesyl diphosphate + diphosphate [RHEA:19361]
  isopentenyl diphosphate + (2E,6E)-farnesyl diphosphate = (2E,6E,10E)-geranylgeranyl diphosphate + diphosphate [RHEA:17653]
  Cofactors: Mg(2+)
  Evidence for the pathway: experimental (PMID:32286350)
Member: FAD-dependent monooxygenase dpasE, gene dpasE, UniProt P9WEX4, EC 1.-.-.-
  Cofactors: FAD
  Location: Membrane; Single-pass membrane protein
  Function: FAD-dependent monooxygenase; part of the gene cluster that mediates the biosynthesis of the diterpenoid pyrones subglutinols A and B (PubMed:32286350). The first step of the pathway is the synthesis of the alpha-pyrone moiety by the polyketide synthase dpasA via condensation of one acetyl-CoA starter unit with 3 malonyl-CoA units and 2 methylations (PubMed:32286350). The alpha-pyrone is then combined with geranylgeranyl pyrophosphate (GGPP) formed by the GGPP synthase dpasD through the action of the prenyltransferase dpasC to yield a linear alpha-pyrone diterpenoid (PubMed:32286350). Subsequent steps in the diterpenoid pyrone biosynthetic pathway involve the decalin core formation, which is initiated by the epoxidation of the C10-C11 olefin by the FAD-dependent oxidoreductase dpasE, and is followed by a cyclization cascade catalyzed by the terpene cyclase dpasB (PubMed:32286350). The FAD-linked oxidoreductase dpasF is then involved in tetrahydrofuran (THF) ring formation at the C5 unit to complete the formation of subglutinols A and B (PubMed:32286350). DpasF possesses also an additional catalytic ability of multi-step oxidations to generate a new DDP analog with an enone system at the C5 named FDDP A (PubMed:32286350).
  Evidence for the pathway: experimental (PMID:32286350)
Member: FAD-dependent oxidoreductase dpasF, gene dpasF, UniProt P9WEX5, EC 1.1.1.-
  Cofactors: FAD
  Function: FAD-dependent oxidoreductase; part of the gene cluster that mediates the biosynthesis of the diterpenoid pyrones subglutinols A and B (PubMed:32286350). The first step of the pathway is the synthesis of the alpha-pyrone moiety by the polyketide synthase dpasA via condensation of one acetyl-CoA starter unit with 3 malonyl-CoA units and 2 methylations (PubMed:32286350). The alpha-pyrone is then combined with geranylgeranyl pyrophosphate (GGPP) formed by the GGPP synthase dpasD through the action of the prenyltransferase dpasC to yield a linear alpha-pyrone diterpenoid (PubMed:32286350). Subsequent steps in the diterpenoid pyrone biosynthetic pathway involve the decalin core formation, which is initiated by the epoxidation of the C10-C11 olefin by the FAD-dependent oxidoreductase dpasE, and is followed by a cyclization cascade catalyzed by the terpene cyclase dpasB (PubMed:32286350). The FAD-linked oxidoreductase dpasF is then involved in tetrahydrofuran (THF) ring formation at the C5 unit to complete the formation of subglutinols A and B (PubMed:32286350). DpasF possesses also an additional catalytic ability of multi-step oxidations to generate a new DDP analog with an enone system at the C5 named FDDP A (PubMed:32286350).
  Evidence for the pathway: experimental (PMID:32286350)

Pathway: terpenoid biosynthesis (secondary metabolite biosynthesis) in Apiospora sacchari (Arthrinium sacchari).
